Relations of Homo sapiens C2orf88 in Comparative Toxicogenomics Database, through Pathway Commons

C2orf88 is affected by FR900359 [PMID 37730182].